Enzyme: tetracenomycin F2 cyclase
EC 4.2.1.154
Class: Lyases > Carbon-oxygen lyases > Hydro-lyases
Systematic name: tetracenomycin F2 hydro-lyase (tetracenomycin-F1-forming)
Also called: tcmI (gene name)

## Reaction
  tetracenomycin F2 = tetracenomycin F1 + H2O

## Reactions in KEGG
  Tetracenomycin F2 <=> Tetracenomycin F1 + H2O (R06699)

## Substrates
  tetracenomycin F2

## Products
  tetracenomycin F1; H2O

## Pathways
  Biosynthesis of type II polyketide products (map01057)
  Metabolic pathways (map01100)
  Biosynthesis of secondary metabolites (map01110)

## Comment
  The enzyme is involved in biosynthesis of the anthracycline antibiotic tetracenomycin C by the bacterium Streptomyces glaucescens.

## Orthologs
  tetracenomycin F2 cyclase (tcmI, K15968)

## History
  EC 4.2.1.154 created 2014

## References
  Shen B and Hutchinson CR. Tetracenomycin F2 cyclase: intramolecular aldol condensation in the biosynthesis of tetracenomycin C in Streptomyces glaucescens. Biochemistry 32:11149-54 (1993) PMID:8218177
  Thompson TB et al. Structural and functional analysis of tetracenomycin F2 cyclase from Streptomyces glaucescens. A type II polyketide cyclase. J Biol Chem 279:37956-63 (2004) PMID:15231835
